Regulator: (5Z)-5-(quinoxalin-6-ylmethylidene)-1,3-thiazolidine-2,4-dione
Type: chemical
Organism: Homo sapiens
Identifier: CHEBI:45302

Targets:
- (5Z)-5-(quinoxalin-6-ylmethylidene)-1,3-thiazolidine-2,4-dione (chemical) down-regulates the activity of PIK3CG by chemical inhibition. PMID 31195053